Ligand: rivoceranib
Type: synthetic organic, approved drug

Targets:
C-terminal Src kinase [CSK] (inhibitor, inhibition; pIC50 6.3; human; PMID 21443688)
kinase insert domain receptor [KDR] (inhibitor, inhibition; pIC50 9.0; human; PMID 21443688)
KIT proto-oncogene, receptor tyrosine kinase [KIT] (inhibitor, inhibition; pIC50 6.4; human; PMID 21443688)
ret proto-oncogene [RET] (inhibitor, inhibition; pIC50 7.9; human; PMID 21443688)